Text mining of the figure suggests these Homo sapiens genes: TRAF6, FOS, JUN, TFEB

Caption: The role of ROS in bone resorption and formation. Excessive ROS promotes bone resorption (A) and impairs bone formation (B) by modulating multiple osteogenic signaling pathways. In osteoclasts, ROS activate the RANKL–RANK signaling cascade, promoting differentiation and resorptive function, and induce autophagy to further enhance bone degradation. In osteoblasts, ROS causes mitochondrial dysfunction and apoptosis, sequesters β-catenin to suppress osteogenic differentiation, and upregulates RANKL while downregulating osteoprotegerin (OPG), indirectly augmenting osteoclastogenesis. In bone marrow stromal cells (BMSCs), ROS drive adipogenic commitment and trigger a senescence-associated secretory phenotype (SASP), thereby disrupting normal lineage differentiation and regenerative capacity. Collectively, ROS-induced dysregulation of the coupling between bone formation and resorption compromises the bone healing process. HSC, hematopoietic stem cell; RANKL, receptor activator of nuclear factor κB ligand; TRAF6, TNF receptor-associated factor 6; PI3K, phosphoinositol-3 kinase; MAPK, mitogen-activated protein kinase; IKK complex, IκB kinase complex; NF-κB, nuclear factor κB; IKK-β, IκB kinase β; c-Fos, cellular FBJ murine osteosarcoma viral oncogene homolog; c-Jun, cellular avian sarcoma virus 17 oncogene homolog; AKT, protein kinase B; ER, endoplasmic reticulum; LC3, microtubule-associated protein 1A/1B-light chain 3; TFEB, transcription factor EB; Beclin1, BCL2-interacting protein 1; M-CSF, macrophage colony-stimulating factor; BMAds, bone marrow adipocytes; IL-12, interleukin-12; TNFα, tumor necrosis factor α; PPARγ, peroxisome proliferator-activated receptor γ; CEBPs, CCAAT/enhancer-binding proteins; AMPK, AMP-activated protein kinase; CBP/p300, CREB-binding protein/p300; FoxOs, forkhead box Os; TCF, T-cell factor; sRANKL, soluble RANKL; ALP, alkaline phosphatase
Paper: ROS-scavenging nanomaterials as emerging tools for bone tissue regeneration: A comprehensive review of recent progress. Wanzhuo He, et al. Acta Pharm Sin B. 2025 Dec;15(12). PMC12750179, F3
Pathway figure: ROS in bone resorption and formation
